D-alanine biosynthesis in Streptococcus pyogenes serotype M12 (strain MGAS9429)

Class: Amino-acid biosynthesis

Sub-pathway: D-alanine from L-alanine
Step 1 of 1: Alanine racemase, gene alr (MGAS9429_Spy1536), UniProt Q1JKA0, EC 5.1.1.1
  L-alanine = D-alanine [RHEA:20249]
  Cofactors: pyridoxal 5'-phosphate
  Evidence for the pathway: by sequence model
